Target: DUSP7
Organism: Homo sapiens
Identifier: Q16829
Protein name: Dual specificity protein phosphatase 7

Regulation collected from pathway and interaction resources:
MAPK1 (Mitogen-activated protein kinase 1) acts on DUSP7 [HINT, HPRD, PhosphoPoint; PMID 33961781, 9788880]
MAPK14 (Mitogen-activated protein kinase 14) acts on DUSP7 [HINT, HPRD, PhosphoPoint; PMID 33961781, 9788880]
MAPK8 (Mitogen-activated protein kinase 8) acts on DUSP7 [HPRD, PhosphoPoint; PMID 9788880]

Intercellular roles and location: intracellular